Pathway figure: Graphical representation of DENV life cycle and subversion of the innate immune response: The virus enters the host cell through receptor mediated endocytosis or antibody dependent enhancement
Paper: Challenges in Dengue Vaccines Development: Pre-existing Infections and Cross-Reactivity. Abdullah M. Izmirly, et al. Front Immunol. 2020;11:1055. PMC7325873, F2
Possible Homo sapiens genes, matched automatically to the figure's text: IFNR, TLR4, STAT1, STAT2, FURIN, MAVS, TLR3
Possible Mus musculus genes, matched automatically to the figure's text: Ps, Fcr, Tlr4, Stat1, Stat2, Ifna, Furin, Mavs, Tlr3

Caption: Graphical representation of DENV life cycle and subversion of the innate immune response: The virus enters the host cell through receptor mediated endocytosis or antibody dependent enhancement. Once the virus is endocytosed, the viral RNA escapes the endosome, followed by RNA translation in ER and replication in cytoplasm. Then the newly replicated viral genome is assembled with the C protein to form a nucleocapsid which buds into ER to obtain a lipid membrane coated with prM/M and E proteins. The virion bunds out of ER as immature virion which is characterized by spiky appearance. For further maturation, the virion travel to Golgi apparatus where the prM protein is cleaved by the cellular endoprotease furin to form a mature virion which exists the cell through secretory pathways and infect new cells. The non-structural proteins (NS1, NS2A, NS2B, NS3, NS4A, NS4B, and NS5) of DENV have various evasion mechanisms. These evasion mechanisms include TLR, RIG-I, and MDA5 signaling cascades disruption, suppression of IFN α/β-mediated antiviral responses, MITA/STING cleavage, interference with RNAi response, enhance viral replication by autophagy induction, inhibition the cleavage of double-stranded RNA by Dicer enzyme, suppression the ISGs, inhibition the upstream and downstream of MAVS pathway, STAT1 phosphorylation inhibition, and STAT2 degradation. Finally, the non-structural proteins are able to induce platelet activation, aggregation, and apoptosis that leads to vascular leakage and thrombocytopenia (Red arrows represent various countermeasures that have been developed by dengue to evade and or to hinder antiviral innate immune response. The cellular antiviral response against DENV is indicated with black arrows).
